Ammonium Hydroxide
Homo sapiens, Comparative Toxicogenomics Database, MeSH D064753

Ammonium Hydroxide results in increased expression of mRNA:
- HMOX1 (PMID 27867098)

Interactions in context:
- Ammonium Hydroxide results in increased expression of and results in increased activity of HMOX1 protein (PMID 27867098)
